Olfr395 (MGI:MGI:3030229)
Organism: Mus musculus
Type: Gene Ontology causal activity model

Annotated activities:
- Or1e35 acts causally upstream of or within sensory perception of smell [PMID 14611657]
- Or1e35 acts causally upstream of or within G protein-coupled receptor signaling pathway [PMID 14611657]
- Or1e35 has olfactory receptor activity [PMID 14611657]
Other statements:
- Or1e35 (located in membrane) [PMID 14611657]